Peptidoglycan biosynthesis in Paracidovorax citrulli (strain AAC00-1) (Acidovorax citrulli)

Class: Cell wall biogenesis

Member: D-alanine--D-alanine ligase, gene ddl (Aave_0823), UniProt A1TKD3, EC 6.3.2.4
  2 D-alanine + ATP = D-alanyl-D-alanine + ADP + phosphate + H(+) [RHEA:11224]
  Cofactors: Mg(2+), Mn(2+)
  Location: Cytoplasm
  Function: Cell wall formation.
  Evidence for the pathway: by sequence model
Member: Phospho-N-acetylmuramoyl-pentapeptide-transferase, gene mraY (Aave_0818), UniProt A1TKC8, EC 2.7.8.13
  UDP-N-acetyl-alpha-D-muramoyl-L-alanyl-gamma-D-glutamyl-meso-2,6-diaminopimeloyl-D-alanyl-D-alanine + di-trans,octa-cis-undecaprenyl phosphate = di-trans,octa-cis-undecaprenyl diphospho-N-acetyl-alpha-D-muramoyl-L-alanyl-D-glutamyl-meso-2,6-diaminopimeloyl-D-alanyl-D-alanine + UMP [RHEA:28386]
  Cofactors: Mg(2+)
  Location: Cell inner membrane; Multi-pass membrane protein
  Evidence for the pathway: by sequence model
Member: UDP-N-acetylglucosamine 1-carboxyvinyltransferase, gene murA (Aave_1022), UniProt A1TKY2, EC 2.5.1.7
  phosphoenolpyruvate + UDP-N-acetyl-alpha-D-glucosamine = UDP-N-acetyl-3-O-(1-carboxyvinyl)-alpha-D-glucosamine + phosphate [RHEA:18681]
  Location: Cytoplasm
  Evidence for the pathway: by sequence model
Member: UDP-N-acetylmuramate--L-alanine ligase, gene murC (Aave_0822), UniProt A1TKD2, EC 6.3.2.8
  UDP-N-acetyl-alpha-D-muramate + L-alanine + ATP = UDP-N-acetyl-alpha-D-muramoyl-L-alanine + ADP + phosphate + H(+) [RHEA:23372]
  Location: Cytoplasm
  Evidence for the pathway: by sequence model
Member: UDP-N-acetylglucosamine--N-acetylmuramyl-(pentapeptide) pyrophosphoryl-undecaprenol N-acetylglucosamine transferase, gene murG (Aave_0821), UniProt A1TKD1, EC 2.4.1.227
  di-trans,octa-cis-undecaprenyl diphospho-N-acetyl-alpha-D-muramoyl-L-alanyl-D-glutamyl-meso-2,6-diaminopimeloyl-D-alanyl-D-alanine + UDP-N-acetyl-alpha-D-glucosamine = di-trans,octa-cis-undecaprenyl diphospho-[N-acetyl-alpha-D-glucosaminyl-(1->4)]-N-acetyl-alpha-D-muramoyl-L-alanyl-D-glutamyl-meso-2,6-diaminopimeloyl-D-alanyl-D-alanine + UDP + H(+) [RHEA:31227]
  Location: Cell inner membrane; Peripheral membrane protein; Cytoplasmic side
  Evidence for the pathway: by sequence model
